Reactions and enzymes of one metabolic pathway
1. 9(10)-EpOME + H2O <=> 9,10-DHOME
   enzyme:  (EC 3.3.2); soluble epoxide hydrolase (EC 3.3.2.10) [Homo sapiens EPHX3, EPHX2; Mus musculus Ephx3, Ephx2; Saccharomyces cerevisiae S288C LAP2; Arabidopsis thaliana LKHA4]
   note: natural substrates
   ids: KEGG R07122; MetaCyc RXN-22220; SABIO-RK 7625; BRENDA BS403005,BS405713,BS432081
2. (9Z)-12,13-epoxyoctadecenoic acid + H2O = (9Z)-12,13-dihydroxyoctadecenoic acid
   enzyme:  (EC 3.3.2); soluble epoxide hydrolase (EC 3.3.2.10) [Homo sapiens EPHX3, EPHX2; Mus musculus Ephx3, Ephx2; Saccharomyces cerevisiae S288C LAP2; Arabidopsis thaliana LKHA4]
   note: natural substrates
   ids: KEGG R07121; MetaCyc RXN-12134; SABIO-RK 7624; BRENDA BS449106
3. linoleate + reduced [NADPH-hemoprotein reductase] + dioxygen = (12Z)-9,10-epoxyocta-dec-12-enoate + oxidized [NADPH-hemoprotein reductase] + H2O
   enzyme:  (EC 1.14.14.M33)
   note: This reaction is catalyzed by CYP2C9 and probably other cytochrome P450 enzymes that metabolize polyunsaturated fatty acids to epoxides |CITS: [10729206][20869469][25093613]|.; natural substrates, generic, protein
   ids: MetaCyc RXN-22221
4. linoleate + reduced [NADPH-hemoprotein reductase] + dioxygen = vernolate + oxidized [NADPH-hemoprotein reductase] + H2O
   enzyme:  (EC 1.14.14.M33)
   note: This reaction is catalyzed by CYP2C9 and probably other cytochrome P450 enzymes that metabolize polyunsaturated fatty acids to epoxides |CITS: [10729206][20869469][25093613]|.; natural substrates, generic, protein
   ids: MetaCyc RXN-22222
5. (13S)-HPODE + glutathione = 13(S)-HODE + glutathione disulfide + H2O
   enzyme: phospholipid-hydroperoxide glutathione peroxidase (EC 1.11.1.12) [Homo sapiens GPX1, GPX2, GPX4, GSTA1, GSTA2; Mus musculus Gpx1, Gpx2, Gpx4, Gsta1, Gsta2; Arabidopsis thaliana GPX1, GPX6]
   note: natural substrates
   ids: MetaCyc RXN-23460
6. (13S)-HPODE + H2O = 9,12,13-TriHOME
   enzyme: no enzyme assigned
   note: natural substrates
   ids: MetaCyc RXN-23462
7. (9S)-HPODE + glutathione = 9(S)-HODE + glutathione disulfide + H2O
   enzyme: phospholipid-hydroperoxide glutathione peroxidase (EC 1.11.1.12) [Homo sapiens GPX1, GPX2, GPX4, GSTA1, GSTA2; Mus musculus Gpx1, Gpx2, Gpx4, Gsta1, Gsta2; Arabidopsis thaliana GPX1, GPX6]
   note: natural substrates
   ids: MetaCyc RXN-23463
8. 13(S)-HODE + oxidized electron carrier = 13-oxo-9Z,11E-ODE + reduced two electron carrier
   enzyme: no enzyme assigned
   note: natural substrates, generic
   ids: MetaCyc RXN-23461
9. 9(S)-HODE + oxidized electron carrier = 9-oxo-ODE + reduced two electron carrier
   enzyme: no enzyme assigned
   note: natural substrates, generic
   ids: MetaCyc RXN-23464
10. (9S)-HPODE + H2O = 9(S),10(S),13(S)-TriHOME
   enzyme: no enzyme assigned
   note: natural substrates
   ids: MetaCyc RXN-23465
11. [glycerolipid]-linoleate + H2O = linoleate + glycerolipid + H+
   enzyme: phospholipase A2 (EC 3.1.1.4) [Homo sapiens ABHD3, PLA2G1B, PLA2G4A, PLA2G4B, PLA2G4C, PLA2G4D, PLA2G4E, PLA2G4F, PLA2G3, PLA2G5, PLA2G2A, PLA2G2D; Mus musculus Abhd3, Pla2g1b, Pla2g4a, Pla2g4b, Pla2g4c, Pla2g4d, Pla2g4e, Pla2g4f, Pla2g3, Pla2g5, Pla2g2a, Pla2g2c; Saccharomyces cerevisiae S288C LPL1; Escherichia coli K-12 pldA; Arabidopsis thaliana PLA2-ALPHA, PLA2-BETA, PLA2-GAMMA, PLA2-DELTA]
   note: natural substrates
   ids: MetaCyc RXN-23519
12. linoleate + O2 = (9Z,11E,13S)-13-hydroperoxyoctadeca-9,11-dienoate
   enzyme: linoleate 13S-lipoxygenase (EC 1.13.11.12) [Homo sapiens ALOX15; Mus musculus Alox15; Arabidopsis thaliana LOX2, LOX3, LOX4, LOX6]; arachidonate 12-lipoxygenase (EC 1.13.11.31) [Homo sapiens ALOX12, ALOX15; Mus musculus Alox12, Alox15, Alox12e]; arachidonate 15-lipoxygenase (EC 1.13.11.33) [Homo sapiens ALOX12, ALOX15, ALOX15B; Mus musculus Alox12, Alox15]; arachidonate 5-lipoxygenase (EC 1.13.11.34) [Homo sapiens ALOX5; Mus musculus Alox5]
   note: natural substrates
   ids: KEGG R03626; MetaCyc LIPOXYGENASE-RXN; SABIO-RK 3408; BRENDA BR37113
13. linoleate + O2 = (9S,10E,12Z)-9-hydroperoxy-10,12-octadecadienoate
   enzyme: linoleate 9S-lipoxygenase (EC 1.13.11.58) [Mus musculus Alox8; Arabidopsis thaliana LOX1, LOX5]; linoleate 9/13-lipoxygenase (EC 1.13.11.B6)
   note: natural substrates
   ids: KEGG R07057; MetaCyc RXN-8495; BRENDA BR49245
14. linoleate = trans-EKODE-(E)-Ib
   enzyme: no enzyme assigned
   note: natural substrates
   ids: MetaCyc RXN-23466
Gene names in square brackets are Swiss-Prot proteins with that EC number.

Pathway: linoleate metabolites biosynthesis (MetaCyc pathway; reactions matched in BKMS-react)